Relations of Homo sapiens TBC1D3B in Comparative Toxicogenomics Database, through Pathway Commons

TBC1D3B is affected by aflatoxin B1 [PMID 21641981]; butanal [PMID 26079696]; cadmium atom [PMID 24376830]; cyclosporin A [PMID 22147139]; folic acid [PMID 21867686]; pentanal [PMID 26079696]; sodium arsenite [PMID 25879800, 34032870]; valproic acid [PMID 29154799].